COQ6 (coenzyme Q6 homolog, monooxygenase (S. cerevisiae))
Signalling relations curated in SPIKE. Organism: Homo sapiens.

Interacts with: ARSL (IP) [PMID 16169070]; ZBTB16 (IP) [PMID 16169070]